hsa-miR-6760-5p
Mus musculus, miRTarBase

Content: experimentally tested microRNA to target interactions; genes are those of the organism named

Weak evidence from HITS-CLIP聽, PMID 24038734 (1):
- Itga11 (integrin alpha 11)
